Reaction: H2O + Glycolchitin <-> N-Acetyl-D-glucosamine (SABIO-RK)

Bombyx mori: chitinase (EC 3.2.1.14). Source: Kinetic analysis of a chitinase from red sea bream, Pagrus major (PMID 15215600).
  H2O + Glycolchitin => N-Acetyl-D-glucosamine; inhibited by Allosamidine; pH 6.5, 25 °C; kcat/Km(Glycolchitin) 2.6 l g^-1 s^-1, Km(Glycolchitin) 0.023 mg/ml, Ki(Allosamidine) 1e-06 M, concentration(Allosamidine) 5e-09 M, kcat 0.059 s^-1, concentration(unknown compound) 2.1e-08 M
  Glycolchitin + H2O => N-Acetyl-D-glucosamine; inhibited by Allosamidine; pH 5.5, 25 °C; Ki(Allosamidine) 3.5e-06 M, concentration(unknown compound) 1e-08 M, concentration(Allosamidine) 5e-09 M, Km(Glycolchitin) 0.136 mg/ml, kcat/Km(Glycolchitin) 0.63 l g^-1 s^-1, kcat 0.084 s^-1
  H2O + Glycolchitin => N-Acetyl-D-glucosamine; inhibited by Allosamidine; pH 4, 25 °C; Ki(Allosamidine) 3.56e-07 M, kcat 0.011 s^-1, concentration(Allosamidine) 5e-09 M, Km(Glycolchitin) 0.307 mg/ml, kcat/Km(Glycolchitin) 0.036 l g^-1 s^-1, concentration(unknown compound) 2e-08 M
  H2O + Glycolchitin => N-Acetyl-D-glucosamine; inhibited by Allosamidine; pH 9.5, 25 °C; Km(Glycolchitin) 0.192 mg/ml, Ki(Allosamidine) 3.8e-08 M, concentration(Allosamidine) 5e-09 M, kcat 0.023 s^-1, concentration(unknown compound) 2e-08 M, kcat/Km(Glycolchitin) 0.12 l g^-1 s^-1
Dioscorea opposita: chitinase (EC 3.2.1.14). Source: Kinetic analysis of a chitinase from red sea bream, Pagrus major (PMID 15215600).
  H2O + Glycolchitin => N-Acetyl-D-glucosamine; pH 8, 25 °C; concentration(unknown compound) 1.84e-08 M, kcat/Km(Glycolchitin) 1.25 l g^-1 s^-1, Km(Glycolchitin) 0.518 mg/ml, kcat 0.645 s^-1
  Glycolchitin + H2O => N-Acetyl-D-glucosamine; inhibited by Allosamidine; pH 4, 25 °C; Ki(Allosamidine) 0.00126 M, concentration(unknown compound) 1.84e-08 M, concentration(Allosamidine) 5e-09 M, Km(Glycolchitin) 0.381 mg/ml, kcat 1.069 s^-1, kcat/Km(Glycolchitin) 2.803 l g^-1 s^-1
  H2O + Glycolchitin => N-Acetyl-D-glucosamine; inhibited by Allosamidine; pH 8, 25 °C; concentration(unknown compound) 1.84e-08 M, kcat/Km(Glycolchitin) 1.827 l g^-1 s^-1, Km(Glycolchitin) 0.323 mg/ml, concentration(Allosamidine) 5e-09 M, Ki(Allosamidine) 4.44e-05 M, kcat 0.591 s^-1
  H2O + Glycolchitin => N-Acetyl-D-glucosamine; pH 4, 25 °C; Km(Glycolchitin) 0.639 mg/ml, kcat/Km(Glycolchitin) 0.984 l g^-1 s^-1, kcat 0.629 s^-1, concentration(unknown compound) 1.84e-08 M
Pagrus major: chitinase (EC 3.2.1.14). Source: Kinetic analysis of a chitinase from red sea bream, Pagrus major (PMID 15215600).
  Glycolchitin + H2O => N-Acetyl-D-glucosamine; tissue stomach; inhibited by Allosamidine; pH 2.5, 25 °C; concentration(unknown compound) 5.2e-09 M, kcat 0.262 s^-1, Km(Glycolchitin) 0.261 mg/ml, kcat/Km(Glycolchitin) 1 l g^-1 s^-1, concentration(Allosamidine) 5e-09 M, Ki(Allosamidine) 2.14e-08 M
  Glycolchitin + H2O => N-Acetyl-D-glucosamine; tissue stomach; inhibited by Allosamidine; pH 9, 25 °C; Ki(Allosamidine) 2.4e-09 M, concentration(Allosamidine) 5e-09 M, kcat/Km(Glycolchitin) 1.42 l g^-1 s^-1, Km(Glycolchitin) 0.232 mg/ml, kcat 0.329 s^-1, concentration(unknown compound) 5.2e-09 M
Todarodes pacificus: chitinase (EC 3.2.1.14). Source: Kinetic analysis of a chitinase from red sea bream, Pagrus major (PMID 15215600).
  H2O + Glycolchitin => N-Acetyl-D-glucosamine; pH 4, 25 °C; kcat/Km(Glycolchitin) 2.65 l g^-1 s^-1, Km(Glycolchitin) 0.074 mg/ml, concentration(unknown compound) 2.8e-08 M, kcat 0.196 s^-1
  Glycolchitin + H2O => N-Acetyl-D-glucosamine; pH 4, 25 °C; Km(Glycolchitin) 0.071 mg/ml, kcat 1.22 s^-1, concentration(unknown compound) 5.9e-09 M, kcat/Km(Glycolchitin) 17.2 l g^-1 s^-1